Pathway figure: Molecular docking and network connections of active compounds from the classical herbal formula Ding Chuan Tang
Paper: Molecular docking and network connections of active compounds from the classical herbal formula Ding Chuan Tang. Allison Clyne, et al. PeerJ. 2020;8:e8685. PMC7060917, F4
Text mining of the figure suggests these Homo sapiens genes: BCR, CD40, APC, MBP, EPO
Text mining of the figure suggests these Mus musculus genes: Paf, Bcr, Cd40, Apc, Lar, Mbp, Epo

Caption: APC, antigen presenting cell; BCR, B-cell receptor; CD40, cluster of differentiation 40; CD40L, cluster of differentiation 40 L receptor; EAR, early asthmatic response; ECP, eosinophil cationic protein; EPO, eosinophil peroxidase; FcεR1, high affinity immunoglobulin E receptor; IgE, immunoglobulin E; IL-#, Interleukin-#; LAR, late asthmatic response; LTC4, leukotriene C4; LTD4, leukotriene D4; MBP, major basic protein; MHCII, major histocompatibility complexes II; PAF, platelet activating factor; PGD2, Prostaglandin D2; TCR, T-Cell surface receptor; TH-2, T-helper 2 cells; TH-0, naïve T-cells; TNF-α, tumor necrosis factor-α.
